Drug: Fluphenazine decanoate (JAN/USP)
KEGG drug D00793
Also called: Prolixin decanoate (TN)

Properties:
* Formula: C32H44F3N3O2S
* Exact mass: 591.3106
* Mol weight: 591.77

Efficacy:
* Antipsychotic, Dopamine D2 receptor antagonist

Diseases:
* Schizophrenics

Targets:
* DRD2

Pathways of the targets:
* Neuroactive ligand-receptor interaction (hsa04080)
* Dopaminergic synapse (hsa04728)

Metabolism:
* Enzyme: CYP2D6

Class:
* Neuropsychiatric agent
* DG01478  Dopamine antagonist
* DG01474  Dopamine D2-receptor antagonist
* DG03200  Antipsychotic agent
* DG01905  Phenothiazine antipsychotics
* Metabolizing enzyme substrate
* DG01644  CYP2D6 substrate

Classification:
* Anatomical Therapeutic Chemical (ATC) classification > N NERVOUS SYSTEM > N05 PSYCHOLEPTICS > N05A ANTIPSYCHOTICS > N05AB Phenothiazines with piperazine structure > N05AB02 Fluphenazine
* USP drug classification > Antipsychotics > 1st Generation/Typical > Fluphenazine
* Therapeutic category of drugs in Japan > 1  Agents affecting nervous system and sensory organs > 11  Agents affecting central nervous system > 117  Psychotropics > 1172  Phenothiazines
* Drug groups > Neuropsychiatric agent > DG01478  Dopamine antagonist > DG01474  Dopamine D2-receptor antagonist > DG00874  Fluphenazine
* Drug groups > Neuropsychiatric agent > DG03200  Antipsychotic agent > DG01905  Phenothiazine antipsychotics > DG00874  Fluphenazine
* Drug groups > Metabolizing enzyme substrate > DG01644  CYP2D6 substrate > DG00874  Fluphenazine
* Target-based classification of drugs > G Protein-coupled receptors > Rhodopsin family > Dopamine > DRD2
* Drug metabolizing enzymes and transporters [br08309.html] > Drug metabolizing enzymes
* Prodrugs [br08324.html]

Comment:
* Phenothiazine derivative
* Active form of prodrug: Fluphenazine
* Same as: C07956
* Therapeutic category: 1172
* ATC code: N05AB02
* Chemical structure group: DG00874
* Product (DG00874): D00791<US> D00793<JP/US> D02163<JP>

Cross-references:
* CAS: 5002-47-1
* PubChem: 7847858
* ChEBI: 5124
* LigandBox: D00793
* J-GLOBAL: J13.702B
